Automatic matches of the figure's words to Mus musculus gene names (unchecked): Arf6, Acap1, Rab21

Caption: Integrin internalization, sorting, and recycling. Integrin internalization occurs either clathrin-mediated or caveolar involving the dynamin GTPase to form vesicles. Rab GTPase family members and Arf GTPases are intimately involved in integrin trafficking, implicating ACAP1 in rapid integrin recycling from Arf6-positive endosomes. Integrin endocytosis to early endosomes is triggered by Rab5 and Rab21. Integrin recycling proceeds either through a short/rapid-loop by fusion to early endosomes implicating Rab4 signaling, or a long/slow-loop pathway, involving Rab11 signaling, delivering integrins back to the plasma membrane and into filopodia. This facilitates cell adhesion and enhances cell migration. Early endosomes mature to late endosomes/multivesicular bodies (MVBs) via the invagination of the endosomal membrane resulting in intraluminal vesicles (ILVs), which may be prone to degradation in lysosomes. Other receptors are recognized by specific coat proteins and sorted either to the plasma membrane, the trans-Golgi network, or in some cases to the endoplasmic reticulum (ER), thus evading degradation. Constitutive exocytosis of ILVs carrying integrins occurs upon their fusion with the cell membrane. Formed exosomes carrying integrins are taken up by recipient cells where they enrich the cell surface integrin density and thereby increase cell migration. Thus, the proportion between integrins depends on the balance between either their recycling or degradation exerting tremendous consequences for integrin signaling and the biological events arising thereof.
Paper: RGD-Binding Integrins Revisited: How Recently Discovered Functions and Novel Synthetic Ligands (Re-)Shape an Ever-Evolving Field. Beatrice S. Ludwig, et al. Cancers (Basel). 2021 Apr;13(7):1711. PMC8038522, F4
Pathway figure: Integrin internalization, sorting, and recycling
